Ethnic Differences in Iron Status
Ethnic Differences in Iron Status. Wanhui Kang, et al. Adv Nutr. 2021 Sep;12(5):1838-1853. PMC8483971, F1

Genetic mutations in hepatic hepcidin signaling pathways. Hepcidin is regulated by infection/inflammation (left), iron status (middle), and erythropoietic demand (right). Pathogenic mutations in genes that encode proteins involved in the regulation of the hepcidin or FPN result in iron deficiency (green X) or iron overload (red X). When serum transferrin is saturated, diferric-transferrin binds to TFR1 and displaces HFE. HFE can then form a complex with TFR2 and possibly HJV to promote the BMP-SMAD hepcidin signaling pathway. Recessive mutations in the genes encoding these proteins (HFE, TFR2, HJV, hepcidin) result in decreased hepcidin production preventing hepcidin from being upregulated as iron stores accumulate leading to iron overload. Under low oxygen conditions, MT-2 cleaves HJV, generating a soluble and inactive form of this protein, resulting in the inactivation of the BMP-SMAD signaling pathway and downregulation of hepcidin transcription. Genetic mutations in MT-2 result in uninhibited hepcidin production leading to IRIDA. High erythropoietic demand results in upregulation of erythroferrone, which suppresses hepcidin production by sequestering BMP6 and inhibiting BMP-SMAD signaling. In inflammation, IL-6 binds to IL-6 receptor, stimulating the JAK-STAT pathway and upregulating hepcidin production. Dominant gain- and loss-of-function FPN1 mutations result in hepcidin resistance or in cellular iron accumulation (particularly in macrophages), respectively. Recessive mutations in DMT1 result in iron loading anemia. Likewise, recessive mutations in TF result in reduced concentrations of functional TF and iron loading anemia. The figure was created using BioRender.com. BMP, bone morphogenetic protein; BMPR, bone morphogenetic protein receptor; DMT-1, divalent metal transporter 1; FPN, ferroportin; HAMP, hepcidin, HFE, high iron protein, HJV, hemojuvelin; IRIDA, iron refractory iron deficiency anemia; JAK-STAT, Janus kinase-signal transducer and activator of transcription protein; MT-2, matriptase-2; SMAD, small mothers against decapentaplegic; TF, transferrin; TFR, transferrin receptor.

Possible Homo sapiens genes, matched automatically to the figure's text: TFR2, HFE, HJV, HAMP, BMP2, BMP6
